Organism: Escherichia coli K-12 MG1655
Location: Cell inner membrane; Multi-pass membrane protein; Periplasmic side.
General function: Involved in transporter activity
Specific function: Part of the binding-protein-dependent transport system for maltose; probably responsible for the translocation of the substrate across the membrane

Reactions
Maltotetraose + Adenosine triphosphate + Water => Maltotetraose + Phosphate + Hydrogen ion + Adenosine diphosphate + ADP
Maltotriose + Adenosine triphosphate + Water => Adenosine diphosphate + Phosphate + Hydrogen ion + Maltotriose + ADP
D-Maltose + Adenosine triphosphate + Water => D-Maltose + Phosphate + Hydrogen ion + Adenosine diphosphate + ADP

Metabolites
1,4-alpha-D-glucan; Adenosine triphosphate; ADP; D-Maltose; Hydrogen ion; Maltohexaose; Maltopentaose; Maltotetraose; Maltotriose; Phosphate; Water

Gene Ontology
Component: cell part; membrane
Function: transporter activity
Process: establishment of localization; transport

References
PMID 8265357, PMID 9278503, PMID 9529892, PMID 15919996, PMID 3000770, PMID 8636026, PMID 2170984, PMID 6088520, PMID 16738553, PMID 16453726, PMID 10809785, PMID 1915262, PMID 9401026, PMID 9214624

Protein: Maltose transport system permease protein malF (malF, b4033, UniProt P02916)